Functional role of skeletal muscle-derived neurotrophic factors after exercise
The Recent Understanding of the Neurotrophin's Role in Skeletal Muscle Adaptation. Kunihiro Sakuma, et al. J Biomed Biotechnol. 2011;2011:201696. PMC3179880, Figure 2

Schematic diagram of the functional role of skeletal muscle-derived neurotrophic factors after exercise. Exercise (neuromuscular activity) increases BDNF expression in skeletal muscle. In the patients with spinal cord injury, BDNF stimulates protein synthesis by activating Akt/mTOR/p70S6K pathway through TrkB receptor on muscle membrane. BDNF also promotes the fat oxidation through AMPK-ACC signaling. BDNF produced by skeletal muscle after exercise may circulate into brain to improve the impaired learning and/or depression. Increased GDNF protein after exercise promotes the amount of neurotransmitter (e.g., ACh) at NMJ by conjugating with Ret in presynaptic region (axon terminal). NT-4/5 may possess similar role of GDNF. BDNF: brain-derived neurotrophic factor, GDNF: glial cell-line derived neurotrophic factor, NT-4/5: neurotrophin-4/5, NMJ: neuromuscular junction, TORC1: a component of TOR signaling complex 1, Rheb: Ras homolog enriched in brain, mTOR: mammalian target of rapamycin, AMPK: AMP-activated protein kinase, and ACC: acetyl CoA carboxylase.

Candidate Homo sapiens genes, from OCR of the figure and alias matching: RET, BDNF, GDNF, RHEB, MTOR
